Glycosylation of the nuclear pore
Glycosylation of the nuclear pore. Bin Li, et al. Traffic. ;15(4):347-361. PMC4001855, F1

The nucleotide-sugar UDP-GlcNAc is produced through the hexosamine biosynthetic pathway (HBP). This pathway integrates metabolic signals from carbohydrate (glucose), amino acid (glutamine), fatty acid (acetyl-CoA), and nucleotide (UTP) metabolism. Because ATP is required for UTP biosynthesis, the HBP also reports on energy charge. UDP-GlcNAc is required for various forms of glycosylation, including the production of the O-GlcNAc modification. O-GlcNAc is produced by the enzyme OGT and removed from proteins by the enzyme OGA. Sites of O-GlcNAc modification are often competitively phosphorylated by kinases.

Text mining of the figure suggests these Homo sapiens genes: UAP1, OGT, OGA
